Reaction: NAD(P) (MNXM137) + 3-hydroxy-dihomo gamma linolenoyl [acp] (MNXM484249) = NAD(P)H (MNXM162231) + 3-oxo-dihomo gamma linolenoyl-[acp] (MNXM484497)
Not balanced or not checked.
Compounds:
- NAD(P) (MNXM137; metacycM:NAD-P-OR-NOP), C21H25N7O14P2*, charge -1, SMILES [*]O[C@@H]1[C@H](O)[C@@H](COP(=O)([O-])OP(=O)([O-])OC[C@H]2O[C@@H]([N+]3=CC=CC(C(N)=O)=C3)[C@H](O)[C@@H]2O)O[C@H]1N1C=NC2=C(N)N=CN=C21
- 3-hydroxy-dihomo gamma linolenoyl [acp] (MNXM484249; seedM:cpd22063), C34H58N3O10PS*2, charge 0, SMILES [*][NH2+][C@@H](COP(=O)([O-])OCC(C)(C)[C@@H](O)C(=O)NCCC(=O)NCCSC(=O)C[C@H](O)CCCC/C=C\C/C=C\C/C=C\CCCCC)C([*])=O
- NAD(P)H (MNXM162231; metacycM:NADH-P-OR-NOP), C21H26N7O14P2*, charge -2, SMILES [*]O[C@@H]1[C@H](O)[C@@H](COP(=O)([O-])OP(=O)([O-])OC[C@H]2O[C@@H](N3C=CCC(C(N)=O)=C3)[C@H](O)[C@@H]2O)O[C@H]1N1C=NC2=C1N=CN=C2N
- 3-oxo-dihomo gamma linolenoyl-[acp] (MNXM484497; seedM:cpd22078), C34H56N3O10PS*2, charge 0, SMILES [*][NH2+][C@@H](COP(=O)([O-])OCC(C)(C)[C@@H](O)C(=O)NCCC(=O)NCCSC(=O)CC(=O)CCCC/C=C\C/C=C\C/C=C\CCCCC)C([*])=O

The same reaction in each source database:
- ModelSEED: H+ + 3-oxo-dihomo gamma linolenoyl-[acp] + NADH-P-OR-NOP = 3-hydroxy-dihomo gamma linolenoyl [acp] + NAD-P-OR-NOP

Names: RXN-12968.c; 3-oxoacyl-[acyl-carrier-protein] reductase
EC numbers: 1.1.1.100 (3-oxoacyl-[acyl-carrier-protein] reductase)
Source identifiers: ModelSEED rxn23280
MetaNetX MNXR176538
